Ionomycin (part 4 of 4)
Homo sapiens, Comparative Toxicogenomics Database, MeSH D015759

- pyrrolidine dithiocarbamic acid inhibits the reaction [[Tetradecanoylphorbol Acetate co-treated with Ionomycin] results in increased expression of POU2F2 mRNA] (PMID 15477007)
- [Tetradecanoylphorbol Acetate co-treated with Ionomycin] results in increased expression of POU2F2 mRNA (PMID 15477007)
- pomalidomide promotes the reaction [[Tetradecanoylphorbol Acetate co-treated with Ionomycin] results in increased activity of PRKCQ protein] (PMID 16241859)
- [Tetradecanoylphorbol Acetate co-treated with Ionomycin] results in increased activity of PRKCQ protein (PMID 16241859)
- [Tetradecanoylphorbol Acetate co-treated with Ionomycin] results in increased activity of RBPJ protein (PMID 23134680)
- [bathocuproine sulfonate co-treated with pyrrolidine dithiocarbamic acid] inhibits the reaction [[Tetradecanoylphorbol Acetate co-treated with Ionomycin] results in increased expression of REL mRNA] (PMID 15477007)
- pyrrolidine dithiocarbamic acid inhibits the reaction [[Tetradecanoylphorbol Acetate co-treated with Ionomycin] results in increased expression of REL mRNA] (PMID 15477007)
- [Tetradecanoylphorbol Acetate co-treated with Ionomycin] results in increased expression of REL mRNA (PMID 15477007)
- pyrrolidine dithiocarbamic acid inhibits the reaction [[Tetradecanoylphorbol Acetate co-treated with Ionomycin] results in increased expression of RHOG mRNA] (PMID 15477007)
- [Tetradecanoylphorbol Acetate co-treated with Ionomycin] results in increased expression of RHOG mRNA (PMID 15477007)
- pyrrolidine dithiocarbamic acid inhibits the reaction [[Tetradecanoylphorbol Acetate co-treated with Ionomycin] results in decreased expression of RNASET2 mRNA] (PMID 15477007)
- [Tetradecanoylphorbol Acetate co-treated with Ionomycin] results in decreased expression of RNASET2 mRNA (PMID 15477007)
- pyrrolidine dithiocarbamic acid inhibits the reaction [[Tetradecanoylphorbol Acetate co-treated with Ionomycin] results in decreased expression of SART1 mRNA] (PMID 15477007)
- [Tetradecanoylphorbol Acetate co-treated with Ionomycin] results in decreased expression of SART1 mRNA (PMID 15477007)
- pyrrolidine dithiocarbamic acid inhibits the reaction [[Tetradecanoylphorbol Acetate co-treated with Ionomycin] results in decreased expression of SF3B4 mRNA] (PMID 15477007)
- [Tetradecanoylphorbol Acetate co-treated with Ionomycin] results in decreased expression of SF3B4 mRNA (PMID 15477007)
- [bathocuproine sulfonate co-treated with pyrrolidine dithiocarbamic acid] inhibits the reaction [[Tetradecanoylphorbol Acetate co-treated with Ionomycin] results in increased expression of SLA mRNA] (PMID 15477007)
- pyrrolidine dithiocarbamic acid inhibits the reaction [[Tetradecanoylphorbol Acetate co-treated with Ionomycin] results in increased expression of SLA mRNA] (PMID 15477007)
- [Tetradecanoylphorbol Acetate co-treated with Ionomycin] results in increased expression of SLA mRNA (PMID 15477007)
- pyrrolidine dithiocarbamic acid inhibits the reaction [[Tetradecanoylphorbol Acetate co-treated with Ionomycin] results in increased expression of SLC3A2 mRNA] (PMID 15477007)
- [Tetradecanoylphorbol Acetate co-treated with Ionomycin] results in increased expression of SLC3A2 mRNA (PMID 15477007)
- SOD2 protein results in decreased susceptibility to [Tetradecanoylphorbol Acetate co-treated with Ionomycin] (PMID 22429591)
- [bathocuproine sulfonate co-treated with pyrrolidine dithiocarbamic acid] inhibits the reaction [[Tetradecanoylphorbol Acetate co-treated with Ionomycin] results in increased expression of SRPRA mRNA] (PMID 15477007)
- [Tetradecanoylphorbol Acetate co-treated with Ionomycin] results in increased expression of SRPRA mRNA (PMID 15477007)
- STO 609 inhibits the reaction [Ionomycin results in increased phosphorylation of STK11 protein] (PMID 33124469)
- [Tetradecanoylphorbol Acetate co-treated with Ionomycin] results in increased expression of TGFB1 mRNA (PMID 18434080)
- 4'-hydroxydiclofenac affects the reaction [[Ionomycin co-treated with Tetradecanoylphorbol Acetate] results in increased secretion of TNF protein] (PMID 29777833)
- Amiodarone inhibits the reaction [[Ionomycin co-treated with Tetradecanoylphorbol Acetate] results in increased expression of TNF protein] (PMID 25073960)
- Diclofenac affects the reaction [[Ionomycin co-treated with Tetradecanoylphorbol Acetate] results in increased secretion of TNF protein] (PMID 29777833)
- Hydrocortisone affects the reaction [[Ionomycin co-treated with Tetradecanoylphorbol Acetate] results in increased secretion of TNF protein] (PMID 29777833)
- hydroquinone inhibits the reaction [[Tetradecanoylphorbol Acetate co-treated with Ionomycin] results in increased expression of TNF protein] (PMID 10890505)
- [Ionomycin co-treated with Tetradecanoylphorbol Acetate] results in increased expression of TNF protein (PMID 25073960)
- [Ionomycin co-treated with Tetradecanoylphorbol Acetate] results in increased secretion of TNF protein (PMID 17685462, 21075198, 29777833)
- Ionomycin inhibits the reaction [[N-(4-hydroxyphenyl)arachidonylamide co-treated with Tetradecanoylphorbol Acetate] results in increased expression of TNF protein] (PMID 17196940)
- Peptides inhibits the reaction [[Tetradecanoylphorbol Acetate co-treated with Ionomycin] results in increased expression of TNF protein] (PMID 34051231)
- Resveratrol inhibits the reaction [[Tetradecanoylphorbol Acetate co-treated with Ionomycin] results in increased expression of TNF protein] (PMID 16154495)
- sodium bichromate inhibits the reaction [[Ionomycin co-treated with Tetradecanoylphorbol Acetate] results in increased secretion of TNF protein] (PMID 17685462)
- [Tetradecanoylphorbol Acetate co-treated with Ionomycin] results in increased expression of TNF mRNA (PMID 18434080)
- [Tetradecanoylphorbol Acetate co-treated with Ionomycin] results in increased expression of TNF protein (PMID 10890505, 15358692, 16154495)
- [bathocuproine sulfonate co-treated with pyrrolidine dithiocarbamic acid] inhibits the reaction [[Tetradecanoylphorbol Acetate co-treated with Ionomycin] results in decreased expression of TNFRSF1B mRNA] (PMID 15477007)
- [Tetradecanoylphorbol Acetate co-treated with Ionomycin] results in decreased expression of TNFRSF1B mRNA (PMID 15477007)
- [Ionomycin co-treated with Phorbol Esters] promotes the reaction [entinostat results in increased expression of TNFSF9 mRNA] (PMID 19759901)
- [Ionomycin co-treated with Phorbol Esters] promotes the reaction [trichostatin A results in increased expression of TNFSF9 mRNA] (PMID 19759901)
- [Ionomycin co-treated with Phorbol Esters] promotes the reaction [Vorinostat results in increased expression of TNFSF9 mRNA] (PMID 19759901)
- [bathocuproine sulfonate co-treated with pyrrolidine dithiocarbamic acid] inhibits the reaction [[Tetradecanoylphorbol Acetate co-treated with Ionomycin] results in increased expression of TRAF1 mRNA] (PMID 15477007)
- bathocuproine sulfonate inhibits the reaction [pyrrolidine dithiocarbamic acid inhibits the reaction [[Tetradecanoylphorbol Acetate co-treated with Ionomycin] results in increased expression of TRAF1 mRNA]] (PMID 15477007)
- pyrrolidine dithiocarbamic acid inhibits the reaction [[Tetradecanoylphorbol Acetate co-treated with Ionomycin] results in increased expression of TRAF1 mRNA] (PMID 15477007)
- [Tetradecanoylphorbol Acetate co-treated with Ionomycin] results in increased expression of TRAF1 mRNA (PMID 15477007)
- pyrrolidine dithiocarbamic acid inhibits the reaction [[Tetradecanoylphorbol Acetate co-treated with Ionomycin] results in decreased expression of TRIB2 mRNA] (PMID 15477007)
- [Tetradecanoylphorbol Acetate co-treated with Ionomycin] results in decreased expression of TRIB2 mRNA (PMID 15477007)
- [bathocuproine sulfonate co-treated with pyrrolidine dithiocarbamic acid] inhibits the reaction [[Tetradecanoylphorbol Acetate co-treated with Ionomycin] results in decreased expression of TYROBP mRNA] (PMID 15477007)
- pyrrolidine dithiocarbamic acid inhibits the reaction [[Tetradecanoylphorbol Acetate co-treated with Ionomycin] results in decreased expression of TYROBP mRNA] (PMID 15477007)
- [Tetradecanoylphorbol Acetate co-treated with Ionomycin] results in decreased expression of TYROBP mRNA (PMID 15477007)
- [bathocuproine sulfonate co-treated with pyrrolidine dithiocarbamic acid] inhibits the reaction [[Tetradecanoylphorbol Acetate co-treated with Ionomycin] results in increased expression of VIM mRNA] (PMID 15477007)
- [Tetradecanoylphorbol Acetate co-treated with Ionomycin] results in increased expression of VIM mRNA (PMID 15477007)

Effects on cell and tissue processes:
- [Ionomycin co-treated with Tetradecanoylphorbol Acetate] results in increased apoptotic process, in Jurkat Cells (PMID 12165276)
- Ionomycin results in increased apoptotic process, in Mammary Glands, Human, Cell Line, Tumor (PMID 16213648)
- Ionomycin results in increased apoptotic process, in Erythrocytes (PMID 19665984)
- Tetrachlorodibenzodioxin inhibits the reaction [Ionomycin results in increased apoptotic process], in Mammary Glands, Human, Cell Line, Tumor (PMID 16213648)
- [Ionomycin results in increased activity of TRPM4 protein] which results in increased calcium activated cation channel activity, in HEK293 Cells (PMID 25047048)
- YWHAG protein promotes the reaction [[Ionomycin results in increased activity of TRPM4 protein] which results in increased calcium activated cation channel activity], in HEK293 Cells (PMID 25047048)
- Ionomycin results in increased calcium-mediated signaling, in Colon, Cell Line, Tumor (PMID 2556936)
- [Dichloroacetic Acid co-treated with Tetradecanoylphorbol Acetate co-treated with Ionomycin] results in increased cell death, in Jurkat Cells (PMID 26343699)
- [Trichloroacetic Acid co-treated with Tetradecanoylphorbol Acetate co-treated with Ionomycin] affects cell death, in Jurkat Cells (PMID 26343699)
- [Trichloroethylene co-treated with Tetradecanoylphorbol Acetate co-treated with Ionomycin] results in increased cell death, in Jurkat Cells (PMID 26343699)
- Cyclosporine inhibits the reaction [[Ionomycin co-treated with Tetradecanoylphorbol Acetate] results in increased cell population proliferation], in Blood, Leukocytes, Mononuclear (PMID 8586487)
- Cyclosporine inhibits the reaction [Ionomycin results in increased cell population proliferation], in Blood, Leukocytes, Mononuclear (PMID 8586487)
- Cyclosporine inhibits the reaction [[Tetradecanoylphorbol Acetate co-treated with Ionomycin] results in increased cell population proliferation], in T-Lymphocytes, Cells, Cultured (PMID 10528133)
- [Ionomycin co-treated with Tetradecanoylphorbol Acetate] results in decreased cell population proliferation, in Jurkat Cells (PMID 12165276)
- [Ionomycin co-treated with Tetradecanoylphorbol Acetate] results in increased cell population proliferation, in Blood, Leukocytes, Mononuclear (PMID 8586487)
- [Ionomycin co-treated with Tetradecanoylphorbol Acetate] results in increased cell population proliferation, in T-Lymphocytes, Cells, Cultured (PMID 10528133, 12421932)
- Ionomycin results in increased cell population proliferation, in Blood, Leukocytes, Mononuclear (PMID 8586487)
- Sirolimus inhibits the reaction [Ionomycin results in increased cell population proliferation], in Blood, Leukocytes, Mononuclear (PMID 8586487)
- Sirolimus inhibits the reaction [[Tetradecanoylphorbol Acetate co-treated with Ionomycin] results in increased cell population proliferation], in T-Lymphocytes, Cells, Cultured (PMID 10528133)
- Tretinoin promotes the reaction [[Tetradecanoylphorbol Acetate co-treated with Ionomycin] results in increased cell population proliferation], in T-Lymphocytes, Cells, Cultured (PMID 12421932)
- Ionomycin results in decreased cellular metabolic process, in Bronchi, Epithelial Cells, Cell Line (PMID 32932874)
- [[Ionomycin co-treated with Calcium co-treated with CAMK2D protein] results in increased activity of TRPM4 protein] which affects channel activity, in HEK293 Cells (PMID 33392831)
- KN 92 inhibits the reaction [[[Ionomycin co-treated with Calcium co-treated with CAMK2D protein] results in increased activity of TRPM4 protein] which affects channel activity], in HEK293 Cells (PMID 33392831)
- Ionomycin results in increased chloride transmembrane transport, in Intestinal Mucosa, Cell Line, Transformed (PMID 1718974)
- [IL4 protein co-treated with CSF2 protein co-treated with TNF protein co-treated with Ionomycin] results in increased dendritic cell differentiation, in THP-1 Cells (PMID 37326882)
- [IL4 protein co-treated with TNF protein co-treated with Ionomycin] results in increased dendritic cell differentiation, in THP-1 Cells (PMID 31958493)
- [[IL4 protein co-treated with TNF protein co-treated with Ionomycin] results in increased dendritic cell differentiation] which results in increased expression of CD80 protein, in THP-1 Cells (PMID 31958493)
- [[IL4 protein co-treated with TNF protein co-treated with Ionomycin] results in increased dendritic cell differentiation] which results in increased expression of CD86 protein, in THP-1 Cells (PMID 31958493)
- [Ionomycin co-treated with Tetradecanoylphorbol Acetate] results in increased DNA methylation, in Veins, Blood, T-Lymphocytes, Cells, Cultured (PMID 23775084)
- Okadaic Acid promotes the reaction [[Ionomycin co-treated with Tetradecanoylphorbol Acetate] results in increased DNA methylation], in Veins, Blood, T-Lymphocytes, Cells, Cultured (PMID 23775084)
- PPP2CA protein affects the reaction [[Ionomycin co-treated with Tetradecanoylphorbol Acetate] results in increased DNA methylation], in Veins, Blood, T-Lymphocytes, Cells, Cultured (PMID 23775084)
- PPP2CB protein affects the reaction [[Ionomycin co-treated with Tetradecanoylphorbol Acetate] results in increased DNA methylation], in Veins, Blood, T-Lymphocytes, Cells, Cultured (PMID 23775084)
- C3 protein inhibits the reaction [Ionomycin results in increased mast cell chemotaxis], in Mast Cells (PMID 18559098)
- Ionomycin affects membrane organization, in HEK293 Cells (PMID 33392831)
- Ionomycin results in increased negative regulation of cell size, in Erythrocytes (PMID 29803841)
- Hydroxychloroquine inhibits the reaction [Ionomycin results in increased negative regulation of sequestering of calcium ion], in CD4-Positive T-Lymphocytes (PMID 28793932)
- Ionomycin results in increased negative regulation of sequestering of calcium ion, in CD4-Positive T-Lymphocytes (PMID 28793932)
- Calcium inhibits the reaction [defibrotide inhibits the reaction [Ionomycin results in increased neutrophil activation]], in Neutrophils (PMID 1662474)
- defibrotide inhibits the reaction [Ionomycin results in increased neutrophil activation], in Neutrophils (PMID 1662474)
- Ionomycin results in increased neutrophil activation, in Neutrophils (PMID 1662474)
- 2-hydroxy-4-(2,2,3,3,3-pentafluoropropoxy)benzoic acid inhibits the reaction [[Tetradecanoylphorbol Acetate co-treated with Ionomycin] results in increased positive regulation of calcineurin-NFAT signaling cascade], in Jurkat Cells (PMID 17475810)
- Cyclosporine inhibits the reaction [Ionomycin results in increased positive regulation of calcineurin-NFAT signaling cascade], in HeLa Cells (PMID 17475810)
- Cyclosporine inhibits the reaction [[Tetradecanoylphorbol Acetate co-treated with Ionomycin] results in increased positive regulation of calcineurin-NFAT signaling cascade], in Jurkat Cells (PMID 17475810)
- Ionomycin results in increased positive regulation of calcineurin-NFAT signaling cascade, in HeLa Cells (PMID 17475810)
- [Tetradecanoylphorbol Acetate co-treated with Ionomycin] results in increased positive regulation of calcineurin-NFAT signaling cascade, in Jurkat Cells (PMID 17475810, 23134680)
- 2-aminoethoxydiphenyl borate inhibits the reaction [Ionomycin results in increased positive regulation of cation channel activity], in Lens, Crystalline, Epithelial Cells, Cells, Cultured (PMID 28603015)
- 9-phenanthrol inhibits the reaction [Ionomycin results in increased positive regulation of cation channel activity], in Lens, Crystalline, Epithelial Cells, Cells, Cultured (PMID 28603015)
- Flufenamic Acid inhibits the reaction [Ionomycin results in increased positive regulation of cation channel activity], in Lens, Crystalline, Epithelial Cells, Cells, Cultured (PMID 28603015)
- Ionomycin results in increased positive regulation of cation channel activity, in Lens, Crystalline, Epithelial Cells, Cells, Cultured (PMID 28603015)
- Miconazole inhibits the reaction [Ionomycin results in increased positive regulation of cation channel activity], in Lens, Crystalline, Epithelial Cells, Cells, Cultured (PMID 28603015)
- [[Tetradecanoylphorbol Acetate co-treated with Ionomycin] results in increased positive regulation of T cell activation] which results in increased positive regulation of cytokine production, in CD4-Positive T-Lymphocytes (PMID 28463086)
- Calcium deficiency inhibits the reaction [Ionomycin results in increased positive regulation of cytosolic calcium ion concentration], in Erythrocytes (PMID 29803841)
- Ionomycin results in increased positive regulation of cytosolic calcium ion concentration, in Jurkat Cells (PMID 8759727)
- Ionomycin results in increased positive regulation of cytosolic calcium ion concentration, in Erythrocytes (PMID 29803841)
- Ionomycin results in increased positive regulation of cytosolic calcium ion concentration, in HEK293 Cells (PMID 29445768)
- Ionomycin results in increased positive regulation of cytosolic calcium ion concentration, in HT29 Cells (PMID 33872679)
- Nimodipine inhibits the reaction [Ionomycin results in increased positive regulation of cytosolic calcium ion concentration], in HT29 Cells (PMID 33872679)
- tyrphostin A9 inhibits the reaction [Ionomycin results in increased positive regulation of cytosolic calcium ion concentration], in Jurkat Cells (PMID 8759727)
- [Tetradecanoylphorbol Acetate co-treated with Ionomycin] results in increased positive regulation of DNA-binding transcription factor activity, in Jurkat Cells (PMID 17475810)
- Calcium deficiency inhibits the reaction [Ionomycin results in increased positive regulation of erythrocyte apoptotic process], in Erythrocytes (PMID 29803841)
- Ionomycin results in increased positive regulation of erythrocyte apoptotic process, in Erythrocytes (PMID 29803841)
- Cyclosporine inhibits the reaction [Ionomycin results in increased positive regulation of mitochondrial membrane permeability involved in apoptotic process], in Hep G2 Cells, Mitochondria (PMID 26884717)
- Ionomycin results in increased positive regulation of mitochondrial membrane permeability involved in apoptotic process, in Hep G2 Cells, Mitochondria (PMID 26884717)
- Amiodarone inhibits the reaction [[Ionomycin co-treated with Tetradecanoylphorbol Acetate] results in increased positive regulation of NF-kappaB transcription factor activity], in T-Lymphocytes (PMID 25073960)
- Amiodarone inhibits the reaction [[Ionomycin co-treated with Tetradecanoylphorbol Acetate] results in increased positive regulation of NF-kappaB transcription factor activity], in Jurkat Cells (PMID 25073960)
- [Ionomycin co-treated with Tetradecanoylphorbol Acetate] results in increased positive regulation of NF-kappaB transcription factor activity, in T-Lymphocytes (PMID 25073960)
- [Ionomycin co-treated with Tetradecanoylphorbol Acetate] results in increased positive regulation of NF-kappaB transcription factor activity, in Jurkat Cells (PMID 25073960)
- [Tetradecanoylphorbol Acetate co-treated with Ionomycin] results in increased positive regulation of NF-kappaB transcription factor activity, in Jurkat Cells (PMID 23134680)
- [Tetradecanoylphorbol Acetate co-treated with Ionomycin] results in increased positive regulation of Notch signaling pathway, in Jurkat Cells (PMID 23134680)
- [Tetradecanoylphorbol Acetate co-treated with Ionomycin] results in increased positive regulation of T cell activation, in T-Lymphocytes, Regulatory (PMID 29317916)
- [Tetradecanoylphorbol Acetate co-treated with Ionomycin] results in increased positive regulation of T cell activation, in CD4-Positive T-Lymphocytes (PMID 28463086)
- [Tetradecanoylphorbol Acetate co-treated with Ionomycin] results in increased positive regulation of T cell cytokine production, in CD4-Positive T-Lymphocytes (PMID 20211254)
- diphenyleneiodonium inhibits the reaction [[Tetradecanoylphorbol Acetate co-treated with Ionomycin] results in increased reactive oxygen species biosynthetic process], in Liver, Cell Line, Tumor (PMID 27989599)
- Lycopene inhibits the reaction [[Tetradecanoylphorbol Acetate co-treated with Ionomycin] results in increased reactive oxygen species biosynthetic process], in Liver, Cell Line, Tumor (PMID 27989599)
- [Tetradecanoylphorbol Acetate co-treated with Ionomycin] results in increased reactive oxygen species biosynthetic process, in Liver, Cell Line, Tumor (PMID 27989599)
- Ionomycin promotes the reaction [Asbestos, Serpentine affects regulation of cytosolic calcium ion concentration], in Monocytes, Cell Line (PMID 25324550)
- [Tetradecanoylphorbol Acetate co-treated with Ionomycin] results in increased release from viral latency, in Blood (PMID 25822022)
- Amiodarone inhibits the reaction [[Ionomycin co-treated with Tetradecanoylphorbol Acetate] results in increased T cell activation], in T-Lymphocytes (PMID 25073960)
- Amiodarone inhibits the reaction [[[Ionomycin co-treated with Tetradecanoylphorbol Acetate] results in increased T cell activation] which results in increased expression of CD69 protein], in T-Lymphocytes (PMID 25073960)
- Amiodarone inhibits the reaction [[[Ionomycin co-treated with Tetradecanoylphorbol Acetate] results in increased T cell activation] which results in increased expression of IL2RA protein], in T-Lymphocytes (PMID 25073960)
- Hydroxychloroquine inhibits the reaction [Ionomycin results in increased T cell activation], in CD4-Positive T-Lymphocytes (PMID 28793932)
- [Ionomycin co-treated with Tetradecanoylphorbol Acetate] results in increased T cell activation, in T-Lymphocytes (PMID 25073960)
- [[Ionomycin co-treated with Tetradecanoylphorbol Acetate] results in increased T cell activation] which results in increased expression of CD69 protein, in T-Lymphocytes (PMID 25073960)
- [[Ionomycin co-treated with Tetradecanoylphorbol Acetate] results in increased T cell activation] which results in increased expression of IL2RA protein, in T-Lymphocytes (PMID 25073960)
- Ionomycin results in increased T cell activation, in CD4-Positive T-Lymphocytes (PMID 28793932)
